Organism: Homo sapiens
Source: miRTarBase
Content: experimentally tested microRNA to target interactions; genes are those of the organism named

Repressed targets with strong evidence (9):
- SLC7A5 (solute carrier family 7 member 5): Luciferase reporter assay, Western blotting, qRT-PCR (site GAACCCACUCCGGUUCCCCGCA, gaacccacuccgguuccccGca); PMID 37052807
- TLE3 (TLE family member 3, transcriptional corepressor): Western blot; PMID 28107193
- MYC (MYC proto-oncogene, bHLH transcription factor): Luciferase reporter assay, Immunohistochemistry, Western blot (site AGCTCGCCCAAGTCCTGCG); PMID 24991193
- ARHGAP5 (Rho GTPase activating protein 5): Luciferase reporter assay, qRT-PCR, Western blot; PMID 25961434
- GSK3B (glycogen synthase kinase 3 beta): Western blot; PMID 28107193
- TGFB1 (transforming growth factor beta 1): CLASH, luciferasereporterassay, westernblotting, qrt-pcr; Luciferase reporter assay, Western blotting, qRT-PCR (site CCCGGCCCCACCCCGCCCCGCC); PMID 31643031, 35593122
- SFRP1 (secreted frizzled related protein 1): Western blot; PMID 28107193
- EEF1A2 (eukaryotic translation elongation factor 1 alpha 2): Luciferase reporter assay, Western blot, qRT-PCR; PMID 23695020
- NKD1 (NKD inhibitor of Wnt signaling pathway 1): Immunohistochemistry, Luciferase reporter assay, Western blot; PMID 28107193

Weak evidence from CLASH, PMID 23622248 (357):
AARS1, ABI3, ACTB, ACTG1, ACTN4, ADAP2, ADCY9, ADRM1, AGO1, AGPAT2, AIMP2, AKT2, ALDH18A1, ANAPC1, ANKRD52, AP2A2, AP2B1, AP3D1, ARHGDIA, ARHGEF2, ARRDC2, ART5, ATF7IP, ATMIN, ATP11A,
ATP5F1B, ATP5MC3, ATXN2L, BAG6, BCL2L12, BCR, BET1, BRAF, C6orf62, C8orf33, CAPNS1, CCDC106, CCDC71, CCNY, CD44, CDAN1, CDC25B, CDK12, CDK16, CEBPA, CGNL1, CHD5, CHRAC1, CKB, CLUH,
CNN2, CNOT1, COL5A1, COLGALT1, COPA, COTL1, CTNNA1, CTNNB1, CTNNBIP1, CXCL16, CYB5R3, DCXR, DDX11, DDX17, DDX23, DDX24, DDX54, DESI1, DHX57, DIDO1, DMAC2L, DUSP18, DUT, DVL1, EDC3,
EIF3K, EIF3M, EIF4A1, EIF4A2, EIF4G1, EN2, ENO1, EPN1, ERP29, ESS2, FAAP100, FAM110A, FAM171A2, FAM53C, FANCG, FARSB, FASN, FBN2, FBXL19, FGFR1, FKBP4, FOXO3, FOXRED2, FRAT1, FRZB,
FZR1, G3BP1, GAK, GART, GATAD2B, GDI2, GFER, GGA3, GNB2, GPRASP2, GSK3A, GSR, H1-4, H2AC18, H2BC4, H2BC5, HINT1, HM13, HMGA1, HNRNPC, HOXC11, HOXD11, HPCAL4, HSPA1B, HSPD1,
HTRA2, IGSF8, ILK, ILKAP, INTS3, IP6K1, IRAK1, IRF2BP1, IRGQ, IRS4, JCAD, KCTD11, KLHL15, KMT2D, KPNB1, L3MBTL2, LAIR1, LARP1, LARP6, LDLR, LDLRAD3, LGALS3, LIMS1, LIN37, LIPA,
LNPEP, LRP3, LY6E, LYNX1, MAN2C1, MAPK7, MARCHF3, MATR3, MED15, MED28, MEX3C, MEX3D, MGRN1, MIEF1, MIF, MINK1, MLF2, MRPL11, MRPL46, MRPS16, MRPS2, MRS2, MT-ATP6, MT-CO1, MT-CO2,
MT-CO3, MT-CYB, MT-ND1, MTHFD1, MTOR, MTSS2, NANOS1, NCEH1, NCKAP5L, NCOA3, NCS1, NDE1, NDUFB10, NMT1, NOL9, NONO, NOP2, NOP9, NOTCH2, NR1D2, NUCLEOLIN, NUDT2, NUFIP2, NUP153, NXPH4,
OGFR, OPRD1, PA2G4, PABPC1, PAGR1, PAK4, PDE4A, PDPK1, PDXK, PEDS1, PELP1, PGGHG, PHC2, PHF8, PIGC, PIKFYVE, PIM3, PIP5K1A, PKP2, PLEKHG2, PLEKHM2, POLD3, POLR2A, POLR2L, POMGNT1,
PPDPF, PPM1M, PPP1CA, PRDX5, PRKACA, PRR12, PRRC2A, PSMB2, PSMD11, PSMD4, PTGES3, PTMA, PTPMT1, PTPRF, PXK, PYGB, QARS1, RACK1, RAI1, RAN, RBM8A, RHEB, RNASEK, RPL10, RPL13,
RPL18, RPL18A, RPL3, RPL37, RPL4, RPL7A, RPLP1, RPS14, RPS6, RPS6KA5, RTL6, SACK1G, SALL1, SAMD4B, SAT1, SBF1, SCAMP2, SEC16A, SECISBP2, SEPTIN2, SERP1, SF3A1, SGMS1, SH3GL1, SKI,
SLC25A1, SLC25A3, SLC25A46, SLC2A4RG, SLC35B4, SLC35D1, SLX4, SMARCD1, SMC1A, SMYD4, SNAPC4, SORBS3, SRCAP, SREBF1, SRGAP1, SRM, SRRM2, SRSF1, STAM2, STK16, STMN1, SURF4, SYMPK, SYPL1, TACC3,
TAPBP, TBX1, TBX2, TCOF1, TDRKH, TECR, TIAM1, TJAP1, TM9SF3, TMEM131L, TMEM14C, TMEM175, TNKS, TNRC6B, TOB2, TOR2A, TP53I13, TRAPPC12, TRIM28, TRIM33, TRMT2A, TSC2, TSC22D3, TSPAN17, TSPAN7,
TSR1, TUB, TUBA1A, TUBA1B, UBA1, UBE2A, UBE2N, UBE2O, UBQLN4, UFC1, ULK3, URB1, USP12, USP21, VDAC1, VPS37C, WBP2, WDR37, WDR45B, WIPF3, YBX1, ZCCHC14, ZCCHC24, ZMYM3, ZNF155,
ZNF212, ZNF256, ZNF282, ZNF318, ZNF598, ZNF704, ZSCAN18

Weak evidence from HITS-CLIP, PMID 19536157 (14):
CYTH2, GMDS, HRNR, LINC02897, NEUROD2, NOB1, PIAS4, PRX, PTGR2, TGFA, THBS2, UNC13A, VPS18, VPS8

Weak evidence from HITS-CLIP, PMID 23313552 (2):
- FNDC3B (fibronectin type III domain containing 3B)
- RNF207 (ring finger protein 207)

Weak evidence from HITS-CLIP, PMID 23824327 (1):
- RAB17 (RAB17, member RAS oncogene family)

Weak evidence from HITS-CLIP, PMID 24906430 (1):
CACNA1A

Weak evidence from PAR-CLIP, PMID 20371350 (4):
AP5Z1, F2R, MARVELD1, NFIX

Weak evidence from PAR-CLIP, PMID 22012620 (2):
- OSBPL5 (oxysterol binding protein like 5)
- PLEKHG5 (pleckstrin homology and RhoGEF domain containing G5)

Weak evidence from PAR-CLIP, PMID 23446348 (3):
SCAF4, TRIM59, INKA2

Weak evidence from PAR-CLIP, PMID 23592263 (16):
CTDNEP1, DISC1, DPF1, HAAO, INO80E, KHSRP, LYPLA2, MELTF, NRGN, PAX2, PIN1, POFUT2, SETD1B, SRCIN1, TOR4A, VGLL4

Weak evidence from PAR-CLIP, PMID 24398324 (2):
- ANKRD45 (ankyrin repeat domain 45)
- BARX1 (BARX homeobox 1)

Weak evidence from PAR-CLIP, PMID 26701625 (17):
ABL1 C1D CAPN15 CHERP FOXP4 GATAD2A LMNB2 MAFK NACC1 NECTIN1 NFAT5 PNPLA2 SENP2 SFN SH3BGRL3 SPECC1L UBL5

Weak evidence from PAR-CLIP, PMID 27292025 (4):
- GIPC1 (GIPC PDZ domain containing family member 1)
- MICAL2 (microtubule associated monooxygenase, calponin and LIM domain containing 2)
- MNT (MAX network transcriptional repressor)
- OTUD4 (OTU deubiquitinase 4)

Weak evidence from Sequencing, PMID 20371350 (5):
- IER5 (immediate early response 5)
- ARL15 (ARF like GTPase 15)
- AGPAT3 (1-acylglycerol-3-phosphate O-acyltransferase 3)
- RASSF1 (Ras association domain family member 1)
- PPTC7 (protein phosphatase targeting COQ7)

microRNA: hsa-miR-744-5p
